References for The Putative Phage Spanin 13 (Spanin13) Family (TC 1.M.13)
============================================================

Rodea M, G.E., E. González-Villalobos, M.D.R. Espinoza-Mellado, U. Hernández-Chiñas, C.A. Eslava-Campos, J.L. Balcázar, and J. Molina-López. (2024). Genomic analysis of a novel phage vB_SenS_ST1UNAM with lytic activity against Salmonella enterica serotypes. Diagn Microbiol Infect Dis 109: 116305.